Osm: innate immunity interactions
Curated in InnateDB. Organism: Mus musculus.

- Stat4 interacts with Osm (transcriptional regulation; Osm dna). chromatin immunoprecipitation array, CD4-positive helper T cell, PMID 19710469